2-phenylacetamide (Saccharomyces cerevisiae): relations recorded in KEGG
These relations were computed from reaction records, so a cited paper may support only one of the underlying steps.

2-phenylacetamide is used to produce ammonia; phenylacetic acid.